One subsystem of OptFlux repository model iWV1314, a genome-scale metabolic model of an organism that the file does not name: 4 reactions and 4 genes.

- NAD(+)_C21H27N7O14P2 + D-galactose_C6H12O6 => NADH_C21H29N7O14P2 + D-galactono-1,4-lactone_C6H10O6 in the cytosol. Galactose 1-dehydrogenase (EC 1.1.1.48), encoded by AO090020000363.
- NAD(+)_C21H27N7O14P2 + D-galactose_C6H12O6 => NADH_C21H29N7O14P2 + D-galactono-1,4-lactone_C6H10O6 in the cytosol. Galactose 1-dehydrogenase (EC 1.1.1.48), encoded by AO090102000225.
- D-galactonate_C6H12O7 <=> H2O_H2O + 2-dehydro-3-deoxy-D-galactonate_C6H10O6 in the cytosol. Galatonate dehydratase (EC 4.2.1.6), encoded by AO090001000258.
- D-galactonate_C6H12O7 <=> H2O_H2O + 2-dehydro-3-deoxy-D-galactonate_C6H10O6 in the cytosol. Galatonate dehydratase (EC 4.2.1.6), encoded by AO090003000276.

Genes: AO090020000363, AO090102000225, AO090001000258, AO090003000276

Subsystem: Galactonic acid/Galactonate metabolism